# FZD7+LRP5
Organism: Homo sapiens

Ligands in cell-cell communication lists:
- WNT1 (Proto-oncogene Wnt-1): listed by CellCall (via LIANA), CellChatDB (via LIANA), CellChatDB v2, ICELLNET v2, LIANA consensus, OmniPath ligrecextra; WNT signalling; secreted signaling; KEGG: hsa04310; Wnt pathway; PMID 23209147, 28733458
- WNT10B (Protein Wnt-10b): listed by CellCall (via LIANA), CellChatDB (via LIANA), CellChatDB v2, ICELLNET v2, LIANA consensus, OmniPath ligrecextra; WNT signalling; secreted signaling; KEGG: hsa04310; Wnt pathway; PMID 23209147, 29979633
- WNT3 (Proto-oncogene Wnt-3): listed by CellCall (via LIANA), CellChatDB (via LIANA), CellChatDB v2, ICELLNET v2, LIANA consensus, OmniPath ligrecextra; WNT signalling; secreted signaling; KEGG: hsa04310; Wnt pathway; PMID 23209147, 24032637, 35303793
- WNT3A (Protein Wnt-3a): listed by CellCall (via LIANA), CellChatDB (via LIANA), CellChatDB v2, ICELLNET v2, LIANA consensus, OmniPath ligrecextra; WNT signalling; secreted signaling; KEGG: hsa04310; Wnt pathway; PMID 23209147, 24032637, 35303793
- WNT7A (Protein Wnt-7a): listed by CellCall (via LIANA), CellChatDB (via LIANA), CellChatDB v2, ICELLNET v2, LIANA consensus, OmniPath ligrecextra; WNT signalling; secreted signaling; KEGG: hsa04310; Wnt pathway; PMID 23209147, 28733458
- WNT7B (Protein Wnt-7b): listed by CellCall (via LIANA), CellChatDB (via LIANA), CellChatDB v2, ICELLNET v2, LIANA consensus, OmniPath ligrecextra; WNT signalling; secreted signaling; KEGG: hsa04310; Wnt pathway; PMID 23209147, 28733458
- WNT10A (Protein Wnt-10a): listed by CellCall (via LIANA), CellChatDB (via LIANA), CellChatDB v2, LIANA consensus, OmniPath ligrecextra; WNT signalling; secreted signaling; KEGG: hsa04310; PMID 23209147
- WNT16 (Protein Wnt-16): listed by CellCall (via LIANA), CellChatDB (via LIANA), CellChatDB v2, LIANA consensus, OmniPath ligrecextra; WNT signalling; secreted signaling; KEGG: hsa04310; PMID 23209147
- WNT2 (Protein Wnt-2): listed by CellCall (via LIANA), CellChatDB (via LIANA), CellChatDB v2, LIANA consensus, OmniPath ligrecextra; WNT signalling; secreted signaling; KEGG: hsa04310; PMID 23209147
- WNT2B (Protein Wnt-2b): listed by CellCall (via LIANA), CellChatDB (via LIANA), CellChatDB v2, LIANA consensus, OmniPath ligrecextra; WNT signalling; secreted signaling; KEGG: hsa04310; PMID 23209147
- WNT4 (Protein Wnt-4): listed by CellCall (via LIANA), CellChatDB (via LIANA), CellChatDB v2, LIANA consensus, OmniPath ligrecextra; WNT signalling; secreted signaling; KEGG: hsa04310; PMID 23209147
- WNT6 (Protein Wnt-6): listed by CellCall (via LIANA), CellChatDB (via LIANA), CellChatDB v2, LIANA consensus, OmniPath ligrecextra; WNT signalling; secreted signaling; KEGG: hsa04310; PMID 23209147
- WNT8A (Protein Wnt-8a): listed by CellCall (via LIANA), CellChatDB (via LIANA), CellChatDB v2, LIANA consensus, OmniPath ligrecextra; WNT signalling; secreted signaling; KEGG: hsa04310; PMID 23209147
- WNT8B (Protein Wnt-8b): listed by CellCall (via LIANA), CellChatDB (via LIANA), CellChatDB v2, LIANA consensus, OmniPath ligrecextra; WNT signalling; secreted signaling; KEGG: hsa04310; PMID 23209147
- WNT9A (Protein Wnt-9a): listed by CellCall (via LIANA), CellChatDB (via LIANA), CellChatDB v2, LIANA consensus, OmniPath ligrecextra; WNT signalling; secreted signaling; KEGG: hsa04310; PMID 23209147
- WNT9B (Protein Wnt-9b): listed by CellCall (via LIANA), CellChatDB (via LIANA), CellChatDB v2, LIANA consensus, OmniPath ligrecextra; WNT signalling; secreted signaling; KEGG: hsa04310; PMID 23209147
- WNT5B (Protein Wnt-5b): listed by ICELLNET (via LIANA), ICELLNET v2, LIANA consensus; Wnt pathway; PMID 34017835
- APCDD1 (Protein APCDD1): listed by OmniPath ligrecextra; inhibition
- BAMBI (BMP and activin membrane-bound inhibitor homolog): listed by OmniPath ligrecextra; stimulation
- RNF43 (E3 ubiquitin-protein ligase RNF43): listed by OmniPath ligrecextra; inhibition
- ZNRF3 (E3 ubiquitin-protein ligase ZNRF3): listed by OmniPath ligrecextra; inhibition